Reaction: echinenone (MNXM3591) + 2 a reduced two electron carrier (MNXM36) + 2 O2 (MNXM735438) = canthaxanthin (MNXM3938) + 2 Acceptor (MNXM8975) + 3 H2O (WATER)
Not balanced or not checked.
Compounds:
- echinenone (MNXM3591; chebi:4746), C40H54O, charge 0, SMILES CC1=C(/C=C/C(C)=C/C=C/C(C)=C/C=C/C=C(C)/C=C/C=C(C)/C=C/C2=C(C)C(=O)CCC2(C)C)C(C)(C)CCC1
- a reduced two electron carrier (MNXM36; metacycM:Donor-H2), H4*, charge 0, SMILES [H][*]([H])([H])[H]
- O2 (MNXM735438; chebi:15379), O2, charge 0, SMILES O=O
- canthaxanthin (MNXM3938; chebi:3362), C40H52O2, charge 0, SMILES CC1=C(/C=C/C(C)=C/C=C/C(C)=C/C=C/C=C(C)/C=C/C=C(C)/C=C/C2=C(C)C(=O)CCC2(C)C)C(C)(C)CCC1=O
- Acceptor (MNXM8975; keggC:C00028)
- H2O (WATER; mnx:WATER), H2O, charge 0, SMILES [H]O[H]

The same reaction in each source database:
- MetaCyc: echinenone + 2 a reduced two electron carrier + 2 dioxygen => canthaxanthin + 2 an oxidized electron carrier + 3 H2O
- ModelSEED: 2 O2 + Echinenone + 2 Donor-H2 = 3 H2O + Canthaxanthin + 2 Acceptor

Names: beta-carotene 4-ketolase
EC numbers: 1.14.99.63 (beta-carotene 4-ketolase)
Source identifiers: MetaCyc RXN-8185, ModelSEED rxn45258
MetaNetX MNXR122167
